Pathway figure: The neurochemicals TAs, DOP, and SER produced by SadA‐expressing staphylococci enhance bacterial internalisation into host cells
Paper: A new host cell internalisation pathway for SadA‐expressing staphylococci triggered by excreted neurochemicals. Arif Luqman, et al. Cell Microbiol. 2019 Sep;21(9):e13044. PMC6771854, F8

Caption: The neurochemicals TAs, DOP, and SER produced by SadA‐expressing staphylococci enhance bacterial internalisation into host cells. SadA‐expressing staphylococci convert aromatic amino acids (AAAs), L‐DOPA, and 5HTP into corresponding trace amines (TAs), dopamine (DOP), and serotonin (SER), respectively. TAs and DOP interact with α2‐adrenergic receptor (α2‐AR) while SER with 5HT receptors. The signaling of TAs and DOP via α2‐AR leads to a decrease of cytoplasmic cAMP level and actin polymerisation. SER signals via interaction with 5HT receptors leading also to actin polymerisation, however, without affecting the cytoplasmic cAMP level. In the presence of SadA or neurochemicals internalisation into host cell is boosted about two to three fold
